MNXR181194: alcohol dehydrogenase [NAD(P)+]

Reaction: (1S,5S)-carveol + NADP(+) = decanal + NADPH
Not balanced or not checked.
Compounds:
- (1S,5S)-carveol (MNXM4886; chebi:232), C10H16O, charge 0, SMILES C=C(C)[C@H]1CC=C(C)[C@@H](O)C1
- NADP(+) (MNXM5; chebi:58349), C21H25N7O17P3, charge -3, SMILES NC(=O)C1=CC=C[N+]([C@@H]2O[C@H](COP(=O)([O-])OP(=O)([O-])OC[C@H]3O[C@@H](N4C=NC5=C4N=CN=C5N)[C@H](OP(=O)([O-])[O-])[C@@H]3O)[C@@H](O)[C@H]2O)=C1
- decanal (MNXM7260; chebi:31457), C10H20O, charge 0, SMILES CCCCCCCCCC=O
- NADPH (MNXM738702; chebi:57783), C21H26N7O17P3, charge -4, SMILES NC(=O)C1=CN([C@@H]2O[C@H](COP(=O)([O-])OP(=O)([O-])OC[C@H]3O[C@@H](N4C=NC5=C4N=CN=C5N)[C@H](OP(=O)([O-])[O-])[C@@H]3O)[C@@H](O)[C@H]2O)C=CC1
EC numbers: 1.1.1.71 (alcohol dehydrogenase [NAD(P)(+)])

The same reaction in each source database:
- ModelSEED rxn35858 (alcohol dehydrogenase [NAD(P)+]; ALCOHOL-DEHYDROGENASE-NADP+-RXN.c.metaexp.CPD-10052_CPD-8490_NADP_NADPH; alcohol dehydrogenase [NAD(P)]; alcohol:NAD(P)+ oxidoreductase; aldehyde reductase (NADPH/NADH); retinal reductase): NADP + 5 H+ + (4S,6S)-cis-Carveol = NADPH + Decanal
